Left side:
- docosanoyl-CoA [docosanoyl-CoA(4−)]: CHEBI:65059; formula C43H74N7O17P3S, charge -4; SMILES CCCCCCCCCCCCCCCCCCCCCC(=O)SCCNC(=O)CCNC(=O)[C@H](O)C(C)(C)COP(=O)([O-])OP(=O)([O-])OC[C@H]1O[C@@H](n2cnc3c(N)ncnc32)[C@H](O)[C@@H]1OP(=O)([O-])[O-]
- acetyl-CoA [acetyl-CoA(4−)]: CHEBI:57288; formula C23H34N7O17P3S, charge -4; SMILES CC(=O)SCCNC(=O)CCNC(=O)[C@H](O)C(C)(C)COP(=O)([O-])OP(=O)([O-])OC[C@H]1O[C@@H](n2cnc3c(N)ncnc32)[C@H](O)[C@@H]1OP(=O)([O-])[O-]
Right side:
- 3-oxotetracosanoyl-CoA [3-oxotetracosanoyl-CoA(4−)]: CHEBI:73977; formula C45H76N7O18P3S, charge -4; SMILES CCCCCCCCCCCCCCCCCCCCCC(=O)CC(=O)SCCNC(=O)CCNC(=O)[C@H](O)C(C)(C)COP(=O)([O-])OP(=O)([O-])OC[C@H]1O[C@@H](n2cnc3c(N)ncnc32)[C@H](O)[C@@H]1OP(=O)([O-])[O-]
- CoA [coenzyme A(4−)]: CHEBI:57287; formula C21H32N7O16P3S, charge -4; SMILES CC(C)(COP(=O)([O-])OP(=O)([O-])OC[C@H]1O[C@@H](n2cnc3c(N)ncnc32)[C@H](O)[C@@H]1OP(=O)([O-])[O-])[C@@H](O)C(=O)NCCC(=O)NCCS
Reaction SMILES (left to right): CCCCCCCCCCCCCCCCCCCCCC(=O)SCCNC(=O)CCNC(=O)[C@H](O)C(C)(C)COP(=O)([O-])OP(=O)([O-])OC[C@H]1O[C@@H](N2C=NC3=C2N=CN=C3N)[C@H](O)[C@@H]1OP(=O)([O-])[O-].CC(=O)SCCNC(=O)CCNC(=O)[C@H](O)C(C)(C)COP(=O)([O-])OP(=O)([O-])OC[C@H]1O[C@@H](N2C=NC3=C2N=CN=C3N)[C@H](O)[C@@H]1OP(=O)([O-])[O-]>>CCCCCCCCCCCCCCCCCCCCCC(=O)CC(=O)SCCNC(=O)CCNC(=O)[C@H](O)C(C)(C)COP(=O)([O-])OP(=O)([O-])OC[C@H]1O[C@@H](N2C=NC3=C2N=CN=C3N)[C@H](O)[C@@H]1OP(=O)([O-])[O-].CC(C)(COP(=O)([O-])OP(=O)([O-])OC[C@H]1O[C@@H](N2C=NC3=C2N=CN=C3N)[C@H](O)[C@@H]1OP(=O)([O-])[O-])[C@@H](O)C(=O)NCCC(=O)NCCS
Status: approved, chemically balanced.

Enzymes curated in Swiss-Prot (5 proteins, 3 organisms):
- Homo sapiens (Human): ACAA1, 3-ketoacyl-CoA thiolase, peroxisomal (P09110; physiological direction right-to-left; curator inference; PMID:11734571)
- Mus musculus (Mouse): Acaa1b, 3-ketoacyl-CoA thiolase B, peroxisomal (Q8VCH0; physiological direction right-to-left; by similarity); Acaa1a, 3-ketoacyl-CoA thiolase A, peroxisomal (Q921H8; physiological direction right-to-left; by similarity)
- Rattus norvegicus (Rat): Acaa1b, 3-ketoacyl-CoA thiolase B, peroxisomal (P07871; physiological direction right-to-left; by similarity); Acaa1a, 3-ketoacyl-CoA thiolase A, peroxisomal (P21775; physiological direction right-to-left; by similarity)

These participants make up RHEA:78567: docosanoyl-CoA + acetyl-CoA = 3-oxotetracosanoyl-CoA + CoA
Gene Ontology function: GO:0003988 acetyl-CoA C-acyltransferase activity
Specific form of: a very long-chain fatty acyl-CoA + acetyl-CoA = a very-long-chain 3-oxoacyl-CoA + CoA (RHEA:78895)
